RHEA:70243: UDP-alpha-D-xylose + an N-acylsphing-4-enine = a beta-D-xylosyl-(1<->1')-N-acylsphing-4-enine + UDP + H(+)

Left side:
- UDP-alpha-D-xylose [UDP-α-D-xylose(2−)]: CHEBI:57632; formula C14H20N2O16P2, charge -2; SMILES O=c1ccn([C@@H]2O[C@H](COP(=O)([O-])OP(=O)([O-])O[C@H]3OC[C@@H](O)[C@H](O)[C@H]3O)[C@@H](O)[C@H]2O)c(=O)[nH]1
- an N-acylsphing-4-enine [N-acylsphingosine]: CHEBI:52639; formula C19H36NO3R, charge 0; SMILES [1*]C(=O)N[C@@H](CO)[C@H](O)/C=C/CCCCCCCCCCCCC
Right side:
- a beta-D-xylosyl-(1<->1')-N-acylsphing-4-enine [xylosyl-β-D-ceramide(d18:1(4E))]: CHEBI:189068; formula C24H44NO7R, charge 0; SMILES *C(=O)N[C@@H](CO[C@@H]1OC[C@@H](O)[C@H](O)[C@H]1O)[C@H](O)/C=C/CCCCCCCCCCCCC
- UDP [UDP(3−)]: CHEBI:58223; formula C9H11N2O12P2, charge -3; SMILES O=c1ccn([C@@H]2O[C@H](COP(=O)([O-])OP(=O)([O-])[O-])[C@@H](O)[C@H]2O)c(=O)[nH]1
- H(+) [hydron]: CHEBI:15378; formula H, charge 1; SMILES [H+]
Reaction SMILES (left to right): O=C1C=CN([C@@H]2O[C@H](COP(=O)([O-])OP(=O)([O-])O[C@H]3OC[C@@H](O)[C@H](O)[C@H]3O)[C@@H](O)[C@H]2O)C(=O)N1.[1*]C(=O)N[C@@H](CO)[C@H](O)/C=C/CCCCCCCCCCCCC>>*C(=O)N[C@@H](CO[C@@H]1OC[C@@H](O)[C@H](O)[C@H]1O)[C@H](O)/C=C/CCCCCCCCCCCCC.O=C1C=CN([C@@H]2O[C@H](COP(=O)([O-])OP(=O)([O-])[O-])[C@@H](O)[C@H]2O)C(=O)N1.[H+]
Status: approved, chemically balanced.
General form of 1 reaction(s):
- N-(9Z-octadecenoyl)-sphing-4-enine + UDP-alpha-D-xylose = beta-D-xylosyl-(1<->1')-N-(9Z-octadecenoyl)-sphing-4-enine + UDP + H(+) (RHEA:70247)

Enzymes curated in Swiss-Prot (6 proteins, 5 organisms):
- Homo sapiens (Human): UGCG, Ceramide glucosyltransferase (Q16739; physiological direction left-to-right; experimental; PMID:33361282)
- Mus musculus (Mouse): Ugcg, Ceramide glucosyltransferase (O88693; physiological direction left-to-right; experimental; PMID:33361282)
- Rattus norvegicus (Rat): Ugcg, Ceramide glucosyltransferase (Q9R0E0; physiological direction left-to-right; by similarity)
- Xenopus laevis (African clawed frog): ugcg-b, Ceramide glucosyltransferase-B (Q5U4S8; physiological direction left-to-right; by similarity); ugcg-a, Ceramide glucosyltransferase-A (Q8AY29; physiological direction left-to-right; by similarity)
- Xenopus tropicalis (Western clawed frog) (Silurana tropicalis): ugcg, Ceramide glucosyltransferase (Q5BL38; physiological direction left-to-right; by similarity)

Literature: PMID:33361282
